Biotin (vitamin B7) biosynthesis pathway
The overlooked role of a biotin precursor for marine bacteria - desthiobiotin as an escape route for biotin auxotrophy. Gerrit Wienhausen, et al. ISME J. 2022 Nov;16(11):2599-2609. PMC9561691, F1

Shown is the biotin biosynthetic pathway as elucidated in bacteria. The individual enzymatic reactions with resulting synthesis products are indicated.
